Left side:
- nonadecanoyl-CoA [nonadecanoyl-CoA(4−)]: CHEBI:75105; formula C40H68N7O17P3S, charge -4; SMILES CCCCCCCCCCCCCCCCCCC(=O)SCCNC(=O)CCNC(=O)[C@H](O)C(C)(C)COP(=O)([O-])OP(=O)([O-])OC[C@H]1O[C@@H](n2cnc3c(N)ncnc32)[C@H](O)[C@@H]1OP(=O)([O-])[O-]
- 1-(9Z-octadecenoyl)-sn-glycero-3-phosphate [1-oleoyl-sn-glycero-3-phosphate(2−)]: CHEBI:74544; formula C21H39O7P, charge -2; SMILES CCCCCCCC/C=C\CCCCCCCC(=O)OC[C@@H](O)COP(=O)([O-])[O-]
Right side:
- 1-(9Z)-octadecenoyl-2-nonadecanoyl-sn-glycero-3-phosphate [1-oleoyl-2-nonadecanoyl-sn-glycero-3-phosphate(2−)]: CHEBI:75104; formula C40H75O8P, charge -2; SMILES CCCCCCCC/C=C\CCCCCCCC(=O)OC[C@H](COP(=O)([O-])[O-])OC(=O)CCCCCCCCCCCCCCCCCC
- CoA [coenzyme A(4−)]: CHEBI:57287; formula C21H32N7O16P3S, charge -4; SMILES CC(C)(COP(=O)([O-])OP(=O)([O-])OC[C@H]1O[C@@H](n2cnc3c(N)ncnc32)[C@H](O)[C@@H]1OP(=O)([O-])[O-])[C@@H](O)C(=O)NCCC(=O)NCCS
Reaction SMILES (left to right): CCCCCCCCCCCCCCCCCCC(=O)SCCNC(=O)CCNC(=O)[C@H](O)C(C)(C)COP(=O)([O-])OP(=O)([O-])OC[C@H]1O[C@@H](N2C=NC3=C2N=CN=C3N)[C@H](O)[C@@H]1OP(=O)([O-])[O-].CCCCCCCC/C=C\CCCCCCCC(=O)OC[C@@H](O)COP(=O)([O-])[O-]>>CCCCCCCC/C=C\CCCCCCCC(=O)OC[C@H](COP(=O)([O-])[O-])OC(=O)CCCCCCCCCCCCCCCCCC.CC(C)(COP(=O)([O-])OP(=O)([O-])OC[C@H]1O[C@@H](N2C=NC3=C2N=CN=C3N)[C@H](O)[C@@H]1OP(=O)([O-])[O-])[C@@H](O)C(=O)NCCC(=O)NCCS
Status: approved, chemically balanced.

Enzymes curated in Swiss-Prot (9 proteins, 5 organisms):
- Homo sapiens (Human): LPCAT2, Lysophosphatidylcholine acyltransferase 2 (Q7L5N7; physiological direction left-to-right; experimental; PMID:20363836); AGPAT3, 1-acyl-sn-glycerol-3-phosphate acyltransferase gamma (Q9NRZ7; physiological direction left-to-right; experimental; PMID:21173190); AGPAT5, 1-acyl-sn-glycerol-3-phosphate acyltransferase epsilon (Q9NUQ2; physiological direction left-to-right; experimental; PMID:21173190)
- Danio rerio (Zebrafish) (Brachydanio rerio): lpcat2, Lysophosphatidylcholine acyltransferase 2 (Q502J0; physiological direction left-to-right; by similarity)
- Mus musculus (Mouse): Lpcat2, Lysophosphatidylcholine acyltransferase 2 (Q8BYI6; physiological direction left-to-right; by similarity); Agpat5, 1-acyl-sn-glycerol-3-phosphate acyltransferase epsilon (Q9D1E8; physiological direction left-to-right; by similarity); Agpat3, 1-acyl-sn-glycerol-3-phosphate acyltransferase gamma (Q9D517; physiological direction left-to-right; by similarity)
- Pongo abelii (Sumatran orangutan) (Pongo pygmaeus abelii): AGPAT3, 1-acyl-sn-glycerol-3-phosphate acyltransferase gamma (Q5RA57; physiological direction left-to-right; by similarity)
- Rattus norvegicus (Rat): Lpcat2, Lysophosphatidylcholine acyltransferase 2 (P0C1Q3; physiological direction left-to-right; by similarity)

Literature: PMID:21173190, PMID:20363836

These participants make up RHEA:37595: nonadecanoyl-CoA + 1-(9Z-octadecenoyl)-sn-glycero-3-phosphate = 1-(9Z)-octadecenoyl-2-nonadecanoyl-sn-glycero-3-phosphate + CoA
Gene Ontology function: GO:0003841 1-acylglycerol-3-phosphate O-acyltransferase activity
Specific form of: a 1-acyl-sn-glycero-3-phosphate + an acyl-CoA = a 1,2-diacyl-sn-glycero-3-phosphate + CoA (RHEA:19709)
